A KEGG ortholog group

[Pathways]
  Apoptosis (map04210)
  Cytoskeleton in muscle cells (map04820)
  Hypertrophic cardiomyopathy (map05410)
  Arrhythmogenic right ventricular cardiomyopathy (map05412)
  Dilated cardiomyopathy (map05414)

[Diseases]
  Charcot-Marie-Tooth disease (H00264)
  Dilated cardiomyopathy (H00294)
  Familial partial lipodystrophy (H00420)
  Emery-Dreifuss muscular dystrophy (H00563)
  Congenital muscular dystrophies (CMD/MDC) (H00590)
  Hutchinson-Gilford progeria syndrome (H00601)
  Restrictive dermopathy (H00663)
  Mandibuloacral dysplasia (H00665)
  Progeroid laminopathy (H02677)
  Heart-hand syndrome (H02725)

[Functional classification]
  KEGG Orthology (KO) > Brite Hierarchies > Protein families: signaling and cellular processes > Cytoskeleton proteins
  Cytoskeleton proteins > Eukaryotic cytoskeleton proteins > Intermediate filaments > Intermediate filaments > Type V: Nuclear lamins

This ortholog is lamin A/C.
KEGG ortholog K12641
Symbol: LMNA

[Genes in model organisms]
  Homo sapiens (human): LMNA
  Mus musculus (house mouse): Lmna
  Rattus norvegicus (rat): Lmna
  Danio rerio (zebrafish): lmna

[Cross-references]
  GO: 0005638

[References]
  De Vos WH et al. Increased plasticity of the nuclear envelope and hypermobility of telomeres due to the loss of A-type lamins. Biochim Biophys Acta 1800:448-58 (2010) doi:10.1016/j.bbagen.2010.01.002
